MMAA (Homo sapiens): relations recorded in Comparative Toxicogenomics Database
Pathway Commons computed the links between genes from records about chemicals. Many just mean that two genes share a chemical or a treatment in the cited papers.

MMAA has its expression controlled by NOG [PMID 27188386].
MMAA is affected by Bisphenol B [PMID 34186270]; Lactic Acid [PMID 30851411]; N(alpha)-methyl-L-tryptophan [PMID 31054353]; aflatoxin B1 [PMID 27153756]; aristolochic acid A [PMID 33212167]; benzo[a]pyrene [PMID 27901495]; butanal [PMID 26079696]; caffeine [PMID 35688186]; cisplatin [PMID 27392435, 27594783]; copper(II) sulfate [PMID 19549813]; dorsomorphin [PMID 27188386]; doxorubicin [PMID 29803840]; entinostat [PMID 26272509, 27188386]; ethyl methanesulfonate [PMID 23649840]; formaldehyde [PMID 20655997]; methyl methanesulfonate [PMID 23649840]; methylarsonous acid [PMID 23487506]; methylmercury chloride [PMID 28001369]; nickel atom [PMID 24768652, 25583101]; paracetamol [PMID 21420995]; sodium dodecyl sulfate [PMID 31734321]; sunitinib [PMID 31533062]; trichostatin A [PMID 24935251]; urethane [PMID 28818685]; valproic acid [PMID 15901671, 17292431, 23179753, 24935251, 25979313, 28001369].